YJL213W Scer
Organism: Saccharomyces cerevisiae S288C
Type: Gene Ontology causal activity model
Gene products: YJL213W

Activities:
1. , enabled by YJL213W [no data found: GO_REF:0000015]
   occurs in: cellular_component [GO_REF:0000015]
   part of: biological_process [GO_REF:0000015]